Propionate in Faecalibacterium prausnitzii
Subsystem of OptFlux repository model iFap484, a genome-scale metabolic model of Faecalibacterium prausnitzii. It holds 4 reactions and 4 genes.

reaction | equation | compartment | EC | gene rule | PMID
PPAt4pp: Na+/Propionate symporter (periplasm) | Sodium_Na [extraorganism] + Propionate (n-C3:0)_C3H5O2 [extraorganism] -> Sodium_Na [cytosol] + Propionate (n-C3:0)_C3H5O2 [cytosol] | several | - | FAEPRAA2165_02752 | -
PPAKr: Propionate kinase | ADP_C10H15N5O10P2 + Propanoyl phosphate_C3H7O5P <-> ATP_C10H16N5O13P3 + Propionate (n-C3:0)_C3H5O2 | cytosol | 2.7.2.1 | FAEPRAA2165_02497 | -
OBTFL: 2-Oxobutanoate formate lyase | Coenzyme A_C21H36N7O16P3S + 2-Oxobutanoate_C4H6O3 <-> Formate_CH2O2 + Propanoyl-CoA_C24H36N7O17P3S | cytosol | 2.3.1.54 | FAEPRAA2165_02890 | -
PTA2: Phosphate acetyltransferase | Phosphate_H3O4P + Propanoyl-CoA_C24H36N7O17P3S <-> Coenzyme A_C21H36N7O16P3S + Propanoyl phosphate_C3H7O5P | cytosol | 2.3.1.8 | FAEPRAA2165_01225 | -